Results of PPI, KEGG, Reactome, and GO analysis of 19 common proteins that were targets of 1-MNA and RA-associated gene targets
Unveiling the Nexus: Cellular Metabolomics Unravels the Impact of Estrogen on Nicotinamide Metabolism in Mitigating Rheumatoid Arthritis Pathogenesis. Swati Malik, et al. Metabolites. 2024 Apr;14(4). PMC11052502, F4

Results of PPI, KEGG, Reactome, and GO analysis of 19 common proteins that were targets of 1-MNA and RA-associated gene targets. (A) The PPI network of 19 common proteins was obtained from STRING analysis. (B) PPI network of 19 common proteins as constructed by Cytoscape, based on the degree of contribution, where the color of the node represents the degree of contribution of that node in the network. Histogram representation of (C) biological process, (D) molecular function, (E) KEGG pathways, and (F) Reactome pathways associated with the 19 common proteins

Text mining of the figure suggests these Homo sapiens genes: INSR, PDPK1, EIF4E, LCK, GSK3B, TGFB2, PARP1, PDE4D, CDK2, MAPK14, CASP1, F10, DPEP1, GSTM2, MMP8, MMP3, XIAP, MMP9
